Curated chemical-gene interactions, Comparative Toxicogenomics Database
Organism: Homo sapiens

Interactions in context:
- MGMT protein affects the susceptibility to the compound (PMID 12394182)
- [O(6)-benzyl-N-acetylguanosine results in decreased activity of MGMT protein] which results in increased susceptibility to the compound (PMID 12394182)

Compound: N'-(2-chloroethyl)-N-(2-(methylsulfonyl)ethyl)-N'-nitrosourea (MeSH C051263)
